# Ganglioside Fuc-GM1(NeuGc)(d18:1(4E))

SwissLipids class SLM:000758486.
Synonyms: alpha-L-fucosyl-(1->2)-beta-D-galactosyl-(1->3)-N-acetyl-beta-D-galactosaminyl-(1->4)-[alpha-N- glycoloylneuraminosyl-(2->3)]-beta-D-galactosyl-(1->4)-beta-D-glucosyl-(1<->1')-ceramide(d18:1(4E))(1-)
Parent class: alpha-L-fucosyl-(1->2)-beta-D-galactosyl-(1->3)-N-acetyl-beta-D-galactosaminyl-(1->4)-[alpha-N- glycoloylneuraminosyl-(2->3)]-beta-D-galactosyl-(1->4)-beta-D-glucosyl-(11')-ceramide(1-)
Formula: C62H105N3O36R
SMILES: O([C@@H]1[C@H](O[C@@H](OC[C@@H]([C@@H](/C=C/CCCCCCCCCCCCC)O)NC(*)=O)[C@@H]([C@H]1O)O)CO)[C@H]2[C@@H]([C@H]([C@H]([C@H](O2)CO)O[C@H]3[C@@H]([C@H]([C@H]([C@H](O3)CO)O)O[C@H]4[C@@H]([C@H]([C@H]([C@H](O4)CO)O)O)O[C@@H]5O[C@H]([C@H]([C@H]([C@@H]5O)O)O)C)NC(C)=O)O[C@@]6(C[C@@H]([C@H]([C@@](O6)([C@@H]([C@@H](CO)O)O)[H])NC(CO)=O)O)C(=O)[O-])O
ChEBI: CHEBI:142221
Lipid structures in the class: 85